Subunit: LGALS1
Organism: Homo sapiens

Complexes listed under this subunit:
1. Galectin-1 complex: LGALS1 x2 [ComplexPortal, PDB; PMID 18777589, 14755292, 25097826; PDB:8r74, PDB:5mwt, PDB:8rdc, PDB:4q1r, PDB:1w6q, PDB:5mwx, PDB:4q27, PDB:8ojp]